Text mining of the figure suggests these Homo sapiens genes: ATR, NOTCH1, HEY, ATG12, CDH1, ATF4, MMP2

Caption: The anticancer mechanisms of phytochemicals on gastric cancer. Diallyl disulfide induced G2/M arrest by activating MAPK pathway. Zerumbone showed anti-angiogenesis activity via the inhibition of Notch1/NF-κB/VEGF pathway. Kaempferol induced autophagic cell death via IRE1/JNK/CHOP and AMPK/ULK1 pathways. Pectolinarigenin induced autophagic cell death via PI3K/Akt/mTOR pathway. Poncirin induced apoptosis via the death receptor pathway. Piperlongumine induced apoptosis via ROS-triggered ER-stress and mitochondrial dysfunction, while protocatechuic acid induced apoptosis either through Fas/FasL death receptor or mitochondrial pathways. Tangeretin inhibited migration and invasion by reducing the expressions of Notch-1, Jagged1/2 and Hey-1. Gallic acid could suppress metastasis by downregulating PI3K/Akt pathway.
Paper: Phytochemicals for the Prevention and Treatment of Gastric Cancer: Effects and Mechanisms. Qian-Qian Mao, et al. Int J Mol Sci. 2020 Jan;21(2):570. PMC7014214, F2
Pathway figure: Anticancer mechanisms of phytochemicals on gastric cancer
